Pathway figure: Expression of Chlorella sp. TLD6B genes involved in the de novo synthesis of fatty acids pathway under low (0.1 M NaCl addition, Nacl1) and high (0.8 M NaCl addition, Nacl2) salt treatments
Paper: Lipid accumulation of Chlorella sp. TLD6B from the Taklimakan Desert under salt stress. Hong Li, et al. PeerJ. 2021;9:e11525. PMC8174150, F7

Caption: (A) Expression of BC/BCCP/ α-CT genes; BC, biotin carboxylase of ACCase; α-CT, carboxyltransferase α-subunit; (B) expression of MCTA gene; (C) expression of KAS II genes; (D) expression of FAD genes; (E) expression of SAD genes. Gene IDs such as Cluster-31803.100315 are abbreviated as Cl-3.100315. Additional abbreviated gene names are defined in and .
